# OXPHOS

Organism: Homo sapiens
Source: MitoCarta3.0 (Rath et al. 2021, PMID:33174596)

Complex III (16):
BCS1L CYC1 TTC19 UQCRC1 UQCRH UQCR10 UQCRFS1 LYRM7 UQCRC2 UQCRQ UQCC3 UQCRB UQCR11 UQCC2 UQCC1 MT-CYB

OXPHOS subunits (102):
- COX4I1 (cytochrome c oxidase subunit 4I1)
- NDUFS5 (NADH:ubiquinone oxidoreductase subunit S5)
- COX6B2 (cytochrome c oxidase subunit 6B2)
- COX6C (cytochrome c oxidase subunit 6C)
- NDUFA12 (NADH:ubiquinone oxidoreductase subunit A12)
- NDUFAB1 (NADH:ubiquinone oxidoreductase subunit AB1)
- MT-ND2 (mitochondrially encoded NADH dehydrogenase 2)
- NDUFB8 (NADH:ubiquinone oxidoreductase subunit B8)
- COX5B (cytochrome c oxidase subunit 5B)
- NDUFA9 (NADH:ubiquinone oxidoreductase subunit A9)
- MT-CO2 (mitochondrially encoded cytochrome c oxidase II)
- NDUFC1 (NADH:ubiquinone oxidoreductase subunit C1)
- ATP5MC1 (ATP synthase membrane subunit c locus 1)
- NDUFB3 (NADH:ubiquinone oxidoreductase subunit B3)
- UQCRH (ubiquinol-cytochrome c reductase hinge protein)
- NDUFB6 (NADH:ubiquinone oxidoreductase subunit B6)
- ATP5MG (ATP synthase membrane subunit g)
- NDUFS7 (NADH:ubiquinone oxidoreductase core subunit S7)
- ATP5MC3 (ATP synthase membrane subunit c locus 3)
- MT-ND1 (mitochondrially encoded NADH dehydrogenase 1)
- NDUFS1 (NADH:ubiquinone oxidoreductase core subunit S1)
- NDUFA3 (NADH:ubiquinone oxidoreductase subunit A3)
- CYCS (cytochrome c, somatic)
- ATP5MC2 (ATP synthase membrane subunit c locus 2)
- MT-ATP6 (mitochondrially encoded ATP synthase 6)
- NDUFV3 (NADH:ubiquinone oxidoreductase subunit V3)
- ATP5PF (ATP synthase peripheral stalk subunit F6)
- ATP5F1C (ATP synthase F1 subunit gamma)
- NDUFA10 (NADH:ubiquinone oxidoreductase subunit A10)
- COX6A1 (cytochrome c oxidase subunit 6A1)
- MT-ND5 (mitochondrially encoded NADH dehydrogenase 5)
- NDUFA6 (NADH:ubiquinone oxidoreductase subunit A6)
- NDUFA7 (NADH:ubiquinone oxidoreductase subunit A7)
- NDUFS4 (NADH:ubiquinone oxidoreductase subunit S4)
- COX7A1 (cytochrome c oxidase subunit 7A1)
- MT-CO3 (mitochondrially encoded cytochrome c oxidase III)
- UQCRB (ubiquinol-cytochrome c reductase binding protein)
- NDUFV1 (NADH:ubiquinone oxidoreductase core subunit V1)
- SDHB (succinate dehydrogenase complex iron sulfur subunit B)
- MT-ND6 (mitochondrially encoded NADH dehydrogenase 6)
- NDUFS8 (NADH:ubiquinone oxidoreductase core subunit S8)
- ATP5PO (ATP synthase peripheral stalk subunit OSCP)
- ATP5ME (ATP synthase membrane subunit e)
- UQCR10 (ubiquinol-cytochrome c reductase, complex III subunit X)
- NDUFA1 (NADH:ubiquinone oxidoreductase subunit A1)
- COX7B2 (cytochrome c oxidase subunit 7B2)
- ATP5F1D (ATP synthase F1 subunit delta)
- UQCRQ (ubiquinol-cytochrome c reductase complex III subunit VII)
- ATP5PB (ATP synthase peripheral stalk-membrane subunit b)
- UQCRC1 (ubiquinol-cytochrome c reductase core protein 1)
- ATP5MK (ATP synthase membrane subunit k)
- ATP5F1A (ATP synthase F1 subunit alpha)
- NDUFS2 (NADH:ubiquinone oxidoreductase core subunit S2)
- MT-ND4 (mitochondrially encoded NADH dehydrogenase 4)
- DMAC2L (distal membrane arm assembly component 2 like)
- NDUFS3 (NADH:ubiquinone oxidoreductase core subunit S3)
- NDUFA13 (NADH:ubiquinone oxidoreductase subunit A13)
- ATP5PD (ATP synthase peripheral stalk subunit d)
- NDUFB1 (NADH:ubiquinone oxidoreductase subunit B1)
- CYC1 (cytochrome c1)
- NDUFA5 (NADH:ubiquinone oxidoreductase subunit A5)
- MT-CYB (mitochondrially encoded cytochrome b)
- NDUFB7 (NADH:ubiquinone oxidoreductase subunit B7)
- NDUFV2 (NADH:ubiquinone oxidoreductase core subunit V2)
- NDUFC2 (NADH:ubiquinone oxidoreductase subunit C2)
- ATP5IF1 (ATP synthase inhibitory factor subunit 1)
- NDUFB9 (NADH:ubiquinone oxidoreductase subunit B9)
- COX6B1 (cytochrome c oxidase subunit 6B1)
- COX7B (cytochrome c oxidase subunit 7B)
- SDHC (succinate dehydrogenase complex subunit C)
- NDUFA11 (NADH:ubiquinone oxidoreductase subunit A11)
- SDHD (succinate dehydrogenase complex subunit D)
- NDUFB11 (NADH:ubiquinone oxidoreductase subunit B11)
- COX5A (cytochrome c oxidase subunit 5A)
- COX7A2 (cytochrome c oxidase subunit 7A2)
- COX8A (cytochrome c oxidase subunit 8A)
- MT-ND4L (mitochondrially encoded NADH 4L dehydrogenase)
- UQCR11 (ubiquinol-cytochrome c reductase, complex III subunit XI)
- ATP5F1B (ATP synthase F1 subunit beta)
- NDUFB5 (NADH:ubiquinone oxidoreductase subunit B5)
- NDUFA2 (NADH:ubiquinone oxidoreductase subunit A2)
- ATP5F1E (ATP synthase F1 subunit epsilon)
- UQCRC2 (ubiquinol-cytochrome c reductase core protein 2)
- MT-CO1 (mitochondrially encoded cytochrome c oxidase I)
- NDUFB4 (NADH:ubiquinone oxidoreductase subunit B4)
- NDUFB10 (NADH:ubiquinone oxidoreductase subunit B10)
- COXFA4 (cytochrome c oxidase associated subunit FA4)
- ATP5MJ (ATP synthase membrane subunit j)
- COX4I2 (cytochrome c oxidase subunit 4I2)
- COX8C (cytochrome c oxidase subunit 8C)
- NDUFS6 (NADH:ubiquinone oxidoreductase subunit S6)
- HCCS (holocytochrome c synthase)
- COX6A2 (cytochrome c oxidase subunit 6A2)
- NDUFB2 (NADH:ubiquinone oxidoreductase subunit B2)
- SDHA (succinate dehydrogenase complex flavoprotein subunit A)
- MT-ATP8 (mitochondrially encoded ATP synthase 8)
- MT-ND3 (mitochondrially encoded NADH dehydrogenase 3)
- NDUFA8 (NADH:ubiquinone oxidoreductase subunit A8)
- COX7C (cytochrome c oxidase subunit 7C)
- UQCRFS1 (ubiquinol-cytochrome c reductase, Rieske iron-sulfur polypeptide 1)
- COX7A2L (cytochrome c oxidase subunit 7A2 like)
- ATP5MF (ATP synthase membrane subunit f)

Complex II (8):
SDHAF2, SDHA, SDHAF3, SDHB, SDHAF4, SDHC, SDHAF1, SDHD

Complex V (26):
ATP5F1A ATP5F1B ATP5F1C ATP5F1D ATP5F1E ATP5IF1 ATP5MC1 ATP5MC2 ATP5MC3 ATP5ME ATP5MF ATP5MG ATP5MJ ATP5MK ATP5PB ATP5PD ATP5PF ATP5PO ATPAF1 ATPAF2 ATPSCKMT DMAC2L FMC1 MT-ATP6 MT-ATP8
TMEM70

Complex IV (51):
COX4I2, COX7B2, COX8A, PET117, COX6A1, COX17, COA8, SURF1, COX19, COX15, PET100, COX7C, COX6C, COA1, COA5, TACO1, TIMM21, COX11, MT-CO1, COX7B, SMIM20, COXFA4, COX5B, COX4I1, COX8C,
MT-CO2, COX7A2, HIGD1A, COX7A2L, COA6, SCO1, COX5A, COX16, COX6B2, COX10, CEP89, COX20, PNKD, COX14, COA4, MT-CO3, COA3, TMEM177, SCO2, COX6A2, COA7, CMC1, COX6B1, COX7A1, CMC2,
COX18

Complex I (66):
NDUFB4 NDUFA7 NDUFAF4 NDUFAF8 ECSIT TMEM70 NDUFB8 MT-ND3 NDUFAF3 NDUFS4 NDUFV1 TMEM126A NDUFA6 MT-ND4 MT-ND6 NDUFAF7 NDUFB6 NDUFS2 NDUFB1 NDUFAF1 NDUFA1 TIMMDC1 NDUFAF5 NDUFS6 NDUFS1
NDUFB7 NDUFA12 AIFM1 NUBPL NDUFA11 NDUFS3 NDUFC2 NDUFA13 MT-ND2 FOXRED1 NDUFS7 NDUFA2 TMEM126B NDUFAF6 NDUFA3 MT-ND5 NDUFV2 DMAC1 NDUFAF2 LYRM2 NDUFA9 NDUFS8 DMAC2 ACAD9 MT-ND1
NDUFV3 TMEM186 NDUFB5 NDUFS5 NDUFA8 NDUFB11 NDUFB2 COA1 NDUFA10 NDUFA5 NDUFB3 MT-ND4L NDUFAB1 NDUFB9 NDUFC1 NDUFB10

OXPHOS assembly factors (68):
- NDUFAF2 (NADH:ubiquinone oxidoreductase complex assembly factor 2)
- ECSIT (ECSIT signaling integrator)
- HIGD2A (HIG1 hypoxia inducible domain family member 2A)
- TACO1 (translational activator of cytochrome c oxidase I)
- COA4 (cytochrome c oxidase assembly factor 4 homolog)
- COX10 (cytochrome c oxidase assembly factor heme A:farnesyltransferase COX10)
- TIMMDC1 (translocase of inner mitochondrial membrane domain containing 1)
- RAB5IF (RAB5 interacting factor)
- HIGD1A (HIG1 hypoxia inducible domain family member 1A)
- COX7A2L (cytochrome c oxidase subunit 7A2 like)
- ATPAF1 (ATP synthase mitochondrial F1 complex assembly factor 1)
- COX14 (cytochrome c oxidase assembly factor COX14)
- SCO2 (synthesis of cytochrome C oxidase 2)
- UQCC1 (ubiquinol-cytochrome c reductase complex assembly factor 1)
- NDUFAF6 (NADH:ubiquinone oxidoreductase complex assembly factor 6)
- AIFM1 (apoptosis inducing factor mitochondria associated 1)
- TMEM126A (transmembrane protein 126A)
- TMEM126B (transmembrane protein 126B)
- ATPAF2 (ATP synthase mitochondrial F1 complex assembly factor 2)
- FMC1 (formation of mitochondrial complex V assembly factor 1)
- NDUFAF4 (NADH:ubiquinone oxidoreductase complex assembly factor 4)
- CEP89 (centrosomal protein 89)
- ACAD9 (acyl-CoA dehydrogenase family member 9)
- TMEM186 (transmembrane protein 186)
- SDHAF2 (succinate dehydrogenase complex assembly factor 2)
- NDUFAF5 (NADH:ubiquinone oxidoreductase complex assembly factor 5)
- SDHAF4 (succinate dehydrogenase complex assembly factor 4)
- COA6 (cytochrome c oxidase assembly factor 6)
- ATPSCKMT (ATP synthase c subunit lysine N-methyltransferase)
- NUBPL (NUBP iron-sulfur cluster assembly factor, mitochondrial)
- CMC2 (C-X9-C motif containing 2)
- PET100 (PET100 cytochrome c oxidase chaperone)
- NDUFAF3 (NADH:ubiquinone oxidoreductase complex assembly factor 3)
- COA8 (cytochrome c oxidase assembly factor 8)
- NDUFAF7 (NADH:ubiquinone oxidoreductase complex assembly factor 7)
- SURF1 (SURF1 cytochrome c oxidase assembly factor)
- LYRM7 (LYR motif containing 7)
- COA7 (cytochrome c oxidase assembly factor 7)
- TMEM177 (transmembrane protein 177)
- TMEM70 (transmembrane protein 70)
- SCO1 (synthesis of cytochrome C oxidase 1)
- BCS1L (BCS1 ubiquinol-cytochrome c reductase complex chaperone)
- NDUFAF8 (NADH:ubiquinone oxidoreductase complex assembly factor 8)
- COX15 (cytochrome c oxidase assembly factor COX15)
- DMAC2 (distal membrane arm assembly component 2)
- COX18 (cytochrome c oxidase assembly factor COX18)
- COX16 (cytochrome c oxidase assembly factor COX16)
- LYRM2 (LYR motif containing 2)
- DMAC1 (distal membrane arm assembly component 1)
- FOXRED1 (FAD dependent oxidoreductase domain containing 1)
- COX11 (cytochrome c oxidase copper chaperone COX11)
- COA3 (cytochrome c oxidase assembly factor 3)
- PNKD (PNKD metallo-beta-lactamase domain containing)
- PET117 (PET117 cytochrome c oxidase chaperone)
- CMC1 (C-X9-C motif containing 1)
- COA5 (cytochrome c oxidase assembly factor 5)
- SDHAF3 (succinate dehydrogenase complex assembly factor 3)
- COX20 (cytochrome c oxidase assembly factor COX20)
- UQCC3 (ubiquinol-cytochrome c reductase complex assembly factor 3)
- TIMM21 (translocase of inner mitochondrial membrane 21)
- NDUFAF1 (NADH:ubiquinone oxidoreductase complex assembly factor 1)
- COX17 (cytochrome c oxidase copper chaperone COX17)
- COA1 (cytochrome c oxidase assembly factor 1)
- TTC19 (tetratricopeptide repeat domain 19)
- SDHAF1 (succinate dehydrogenase complex assembly factor 1)
- SMIM20 (small integral membrane protein 20)
- COX19 (cytochrome c oxidase assembly factor COX19)
- UQCC2 (ubiquinol-cytochrome c reductase complex assembly factor 2)

Respirasome assembly (4):
RAB5IF, HIGD2A, HIGD1A, COX7A2L

Cytochrome C (2):
CYCS, HCCS

Parent terms: is a MitoCarta3.0 mitochondrial proteome
Child terms with annotated genes: Complex III (16); OXPHOS subunits (102); Complex II (8); Complex V (26); Complex IV (51); Complex I (66); OXPHOS assembly factors (68); Respirasome assembly (4); Cytochrome C (2)
